EC 5.3.4.1: protein disulfide-isomerase

Reaction catalysed:
- Catalyzes the rearrangement of -S-S- bonds in proteins
Other names: S-S rearrangase
Comments:
- Needs reducing agents or partly reduced enzyme; the reaction depends on sulfhydryl-disulfide interchange.
Class: Isomerases (EC 5.-.-.-) > Intramolecular oxidoreductases (EC 5.3.-.-) > Transposing S-S bonds (EC 5.3.4.-)
Cofactors recorded on its proteins: Zn(2+) (2)

Swiss-Prot proteins (116 in 38 organisms):
- Alternaria alternata (Alternaria rot fungus) (Torula alternata): Q00002
- Arabidopsis thaliana (Mouse-ear cress): LQY1 (Q8GSJ6), PDIL1-1 (Q9XI01), PDIL1-2 (Q9SRG3), PDIL1-3 (Q8VX13), PDIL1-4 (Q9FF55), PDIL1-5 (A3KPF5), PDIL1-6 (Q66GQ3), PDIL2-1 (O22263), PDIL2-2 (Q9MAU6), PDIL2-3 (O48773), PTAC5 (A1A6M1), SCO2 (Q93YN0)
- Aspergillus niger: pdiA (Q12730), tigA (Q00216)
- Aspergillus oryzae (strain ATCC 42149 / RIB 40) (Yellow koji mold): pdiA (Q00248)
- Besnoitia besnoiti (Apicomplexan protozoan): PDI (A5GZY7)
- Bos taurus (Bovine): CRELD1 (Q5EA46), CRELD2 (Q2KIT5), GPX7 (A6QLY2), GPX8 (Q2NL01), P4HB (P05307), PDIA3 (P38657), PDIA4 (Q29RV1), PDIA5 (Q2KIL5), TMX1 (Q0Z7W6)
- Caenorhabditis elegans: crld-1 (Q19267), pdi-1 (Q17967), pdi-2 (Q17770), C14B9.2 (P34329), pdi-6 (Q11067)
- Chlorocebus aethiops (Green monkey) (Cercopithecus aethiops): PDIA3 (Q4VIT4)
- Cricetulus griseus (Chinese hamster) (Cricetulus barabensis griseus): CRELD2 (Q60438), P4HB (Q8R4U2)
- Danio rerio (Zebrafish) (Brachydanio rerio): tmx3a (A0A8M1N5Y4)
- Datisca glomerata (Durango root): PDI (Q9XF61)
- Dictyostelium discoideum (Social amoeba): pdi1 (Q86IA3), pdi2 (Q54EN4), DDB_G0275025 (Q869Z0)
- Drosophila melanogaster (Fruit fly): CaBP1 (Q9V438), Pdi (P54399)
- Gallus gallus (Chicken): P4HB (P09102), PDIA3 (Q8JG64)
- Homo sapiens (Human): CRELD1 (Q96HD1), CRELD2 (Q6UXH1), GPX7 (Q96SL4), GPX8 (Q8TED1), P4HB (P07237), PDIA2 (Q13087), PDIA3 (P30101), PDIA4 (P13667), PDIA5 (Q14554), PDIA6 (Q15084), TMX1 (Q9H3N1), TMX3 (Q96JJ7), TXNDC5 (Q8NBS9)
- Hordeum vulgare (Barley): PDI (P80284)
- Macaca fuscata fuscata (Japanese macaque): P4HB (Q2HWU2)
- Medicago sativa (Alfalfa): P38661, PDI (P29828)
- Mesocricetus auratus (Golden hamster): PDIA3 (P86235), PDIA6 (P38660)
- Mus musculus (Mouse): Creld1 (Q91XD7), Creld2 (Q9CYA0), Gpx7 (Q99LJ6), Gpx8 (Q9D7B7), P4hb (P09103), Pdia2 (D3Z6P0), Pdia3 (P27773), Pdia4 (P08003), Pdia5 (Q921X9), Pdia6 (Q922R8), Tmx1 (Q8VBT0), Tmx3 (Q8BXZ1), Txndc5 (Q91W90)
- Mycothermus thermophilus (Soft-rot fungus) (Humicola insolens): P55059
- Neospora caninum (Coccidian parasite): BN1204_011410 (F0VAI6)
- Neurospora crassa (strain ATCC 24698 / 74-OR23-1A / CBS 708.71 / DSM 1257 / FGSC 987): erp38 (Q92249)
- Oryctolagus cuniculus (Rabbit): P4HB (P21195)
- Oryza sativa subsp. japonica (Rice): PDIL1-1 (Q53LQ0), PDIL1-2 (Q7XRB5), PDIL1-4 (Q67IX6), PDIL1-5 (Q5WA72), PDIL2-1 (Q75M08), PDIL2-2 (Q942L2), PDIL2-3 (Q67UF5), PDIL1-3 (Q69ST6)
- Papio hamadryas (Hamadryas baboon): PDIA3 (P81246)
- Pongo abelii (Sumatran orangutan) (Pongo pygmaeus abelii): P4HB (Q5R5B6), PDIA2 (Q5RCH2), PDIA3 (Q5RDG4), PDIA6 (Q5R6T1), TMX3 (Q5R875)
- Rattus norvegicus (Rat): Creld1 (Q4V7F2), Creld2 (Q4G063), P4hb (P04785), Pdia3 (P11598), Pdia4 (P38659), Pdia5 (Q5I0H9), Pdia6 (Q63081)
- Ricinus communis (Castor bean): Q43116
- Saccharomyces cerevisiae (strain ATCC 204508 / S288c) (Baker's yeast): EPS1 (P40557), EUG1 (P32474), MPD1 (Q12404), MPD2 (Q99316), PDI1 (P17967)
- Schistosoma mansoni (Blood fluke): P38658
- Schizosaccharomyces pombe (strain 972 / ATCC 24843) (Fission yeast): SPAC1F5.02 (Q10057), SPAC17H9.14c (O13811), SPAC959.05c (Q9P4X1)
- Toxoplasma gondii (strain ATCC 50611 / Me49): PDI (A0A125YQJ0)
- Trichophyton mentagrophytes (strain ATCC MYA-4681 / CBS 112371) (Arthroderma benhamiae): ARB_02626 (D4B2L8)
- Triticum aestivum (Wheat): PDI (P52589)
- Xenopus laevis (African clawed frog): tmx3 (Q6GNG3)
- Xenopus tropicalis (Western clawed frog) (Silurana tropicalis): creld1 (A0A6I8RMG7)
- Zea mays (Maize): PDI (P52588)
